Automatic matches of the figure's words to Homo sapiens gene names (unchecked): SAMD9L, NAPRT, QPRT

Caption: Adapted here from Figure 2 in [] by Badawy, A.A.-B. (2017) Kynurenine pathway of tryptophan metabolism: regulatory and functional aspects. Int J Tryptophan Res. 10, 1–20, doi: 10.1177/1178646917691938. Abbreviations: NA, nicotinic acid; NAAD, nicotinic acid-adenine-dinucleotide; NAD+(P+)H, oxidized and reduced nicotinamide-adenine dinucleotides (phosphates); NAMN, nicotinic acid mononucleotide; NAMNAT, nicotinic acid mononucleotide adenylyltransferase; NAPRT, nicotinic acid phosphoribosyltransferase; N1MNM, N1-methylnicotinamide; NM, nicotinamide; NMMN, nicotinamide mononucleotide; NMNAT, nicotinamide mononucleotide adenylyltransferase; NMPRT, nicotinamide phosphoribosyltransferase; 2- and 4-PY, 2- and 4-pyridone carboxamides; QA, quinolinic acid.
Paper: Tryptophan metabolism and disposition in cancer biology and immunotherapy. Abdulla A.-B. Badawy. Biosci Rep. 2022 Nov 30;42(11):BSR20221682. PMC9653095, F3
Pathway figure: NAD+ synthesis from the de novo, Preiss-Handler and Salvage pathways
